# adenosylcobalamin phosphodiesterase
KEGG ortholog K25496
Symbol: cbiR

[Reactions catalysed]
  Cobamide coenzyme + H2O <=> Adenosyl cobinamide phosphate + alpha-Ribazole (R12857)

[Pathways]
  Porphyrin metabolism (map00860)
  Metabolic pathways (map01100)

[Cross-references]
  COG: COG1082

[References]
  Mok KC et al. Identification of a Novel Cobamide Remodeling Enzyme in the Beneficial Human Gut  Bacterium Akkermansia muciniphila. mBio 11:e02507-20 (2020) doi:10.1128/mBio.02507-20
